ALOX12
Organism: Homo sapiens

Complexes listed under this subunit:
1. LipoxinA4_byALOX12: ALOX12 x2 [CellChatDB, CellPhoneDB, PDB; PDB:8ghe, PDB:8ghc, PDB:8ghd, PDB:3d3l]